IL27: pathway-derived functional interactions
Reactome functional interaction network. Organism: Homo sapiens.

- IL27 acts on [activation, same complex, shared input] STAT1, STAT3.
- IL27 acts on [activation] STAT2, STAT4, STAT5A.
- IL27 inhibits (-) [inhibition, same complex, same reaction, shared input] JAK2.
- IL27 inhibits (-) [inhibition, same complex, shared input] EBI3, IL6ST, JAK1.
- IL27 inhibits and is inhibited by (-) [inhibition, same complex, shared input] IL27RA.
- IL27 is acted on by [expression control] NR3C1.
- IL27 is functionally linked, without direction, to [same complex, same reaction, shared input] TYK2.
- IL27 is functionally linked, without direction, to [same complex, shared input] CANX, CRLF1.
- IL27 is functionally linked, without direction, to [same reaction] IL12A, IL12B, IL12RB1, IL12RB2.